Organism: Homo sapiens

Receptors in cell-cell communication lists:
- RYK (Inactive tyrosine-protein kinase RYK): listed by NicheNet v1; predicted

Ligand: PCDH20
Protein name: Protocadherin-20